Glycogen biosynthesis in Streptococcus pneumoniae (strain P1031)

Class: Glycan biosynthesis

Member: Glycogen synthase, gene glgA (SPP_1129), UniProt C1CKI7, EC 2.4.1.21
  [(1->4)-alpha-D-glucosyl](n) + ADP-alpha-D-glucose = [(1->4)-alpha-D-glucosyl](n+1) + ADP + H(+) [RHEA:18189]
  Function: Synthesizes alpha-1,4-glucan chains using ADP-glucose.
  Evidence for the pathway: by sequence model
Member: Glucose-1-phosphate adenylyltransferase, gene glgC (SPP_1127), UniProt C1CKI5, EC 2.7.7.27
  alpha-D-glucose 1-phosphate + ATP + H(+) = ADP-alpha-D-glucose + diphosphate [RHEA:12120]
  Function: Involved in the biosynthesis of ADP-glucose, a building block required for the elongation reactions to produce glycogen. Catalyzes the reaction between ATP and alpha-D-glucose 1-phosphate (G1P) to produce pyrophosphate and ADP-Glc.
  Evidence for the pathway: by sequence model
